EC 3.1.4.50: glycosylphosphatidylinositol phospholipase D

Other names: glycoprotein phospholipase D; GPI-PLD; phosphatidylinositol-glycan-specific phospholipase D; phosphatidylinositol phospholipase D; phosphatidylinositol-specific phospholipase D
Class: Hydrolases (EC 3.-.-.-) > Acting on ester bonds (EC 3.1.-.-) > Phosphoric diester hydrolases (EC 3.1.4.-)
Reaction catalysed:
- a 6-(alpha-D-glucosaminyl)-1-(1,2-diacyl-sn-glycero-3-phospho)-1D-myo-inositol + H2O = 6-(alpha-D-glucosaminyl)-1D-myo-inositol + a 1,2-diacyl-sn-glycero-3-phosphate + H(+)
Rhea reactions: a 6-(alpha-D-glucosaminyl)-1-(1,2-diacyl-sn-glycero-3-phospho)-1D-myo-inositol + H2O = 6-(alpha-D-glucosaminyl)-1D-myo-inositol + a 1,2-diacyl-sn-glycero-3-phosphate + H(+) (RHEA:10832); [protein]-C-terminal carboxyl phosphoethanolamide-(1-radyl-2-octadecanoyl)-GPI(deacylinositol-H7) + H2O = [protein]-C-terminal carboxyl phosphoethanolamide-glycosylinositol (deacylinositol-H7) + 1-radyl-2-octadecanoyl-sn-glycero-3-phosphate + H(+) (RHEA:86263)
Comments:
- This enzyme is also active when O-4 of the glucosamine is substituted by carrying the oligosaccharide that can link a protein to the structure.
- It therefore cleaves proteins from the lipid part of the glycosylphosphatidylinositol (GPI) anchors, but does so by hydrolysis, whereas EC 4.6.1.14 does so by elimination.
- It acts on plasma membranes only after solubilization of the substrate with detergents or solvents, but it may act on intracellular membranes.
Cofactors recorded on its proteins: Ca(2+) (1)

Swiss-Prot proteins (5 in 5 organisms):
- Bos taurus (Bovine): GPLD1 (P80109)
- Dictyostelium discoideum (Social amoeba): pldG (Q86AV9)
- Homo sapiens (Human): GPLD1 (P80108)
- Mus musculus (Mouse): Gpld1 (O70362)
- Rattus norvegicus (Rat): Gpld1 (Q8R2H5)
